Organism: Homo sapiens
Source: ImmPort immune gene lists

Genes (135):
- IFNA6 (interferon alpha 6)
- RAF1 (Raf-1 proto-oncogene, serine/threonine kinase)
- IFNA14 (interferon alpha 14)
- KIR3DL1 (killer cell immunoglobulin like receptor, three Ig domains and long cytoplasmic tail 1)
- PPP3CC (protein phosphatase 3 catalytic subunit gamma)
- KIR2DS4 (killer cell immunoglobulin like receptor, two Ig domains and short cytoplasmic tail 4 (gene/pseudogene))
- ULBP2 (UL16 binding protein 2)
- IFNA7 (interferon alpha 7)
- GZMB (granzyme B)
- ULBP3 (UL16 binding protein 3)
- FASLG (Fas ligand)
- HCST (hematopoietic cell signal transducer)
- NRAS (NRAS proto-oncogene, GTPase)
- FCGR3A (Fc gamma receptor IIIa)
- KIR2DS3 (killer cell immunoglobulin like receptor, two Ig domains and short cytoplasmic tail 3)
- PPP3R2 (protein phosphatase 3 regulatory subunit B, beta)
- SOS2 (SOS Ras/Rho guanine nucleotide exchange factor 2)
- SH2D1B (SH2 domain containing 1B)
- NCR2 (natural cytotoxicity triggering receptor 2)
- KIR2DL3 (killer cell immunoglobulin like receptor, two Ig domains and long cytoplasmic tail 3)
- PTPN6 (protein tyrosine phosphatase non-receptor type 6)
- IFNG (interferon gamma)
- PTPN11 (protein tyrosine phosphatase non-receptor type 11)
- LCP2 (lymphocyte cytosolic protein 2)
- PPP3CA (protein phosphatase 3 catalytic subunit alpha)
- PIK3CG (phosphatidylinositol-4,5-bisphosphate 3-kinase catalytic subunit gamma)
- KIR2DS5 (killer cell immunoglobulin like receptor, two Ig domains and short cytoplasmic tail 5)
- TNFRSF10D (TNF receptor superfamily member 10d)
- IFNAR1 (interferon alpha and beta receptor subunit 1)
- ULBP1 (UL16 binding protein 1)
- MAPK1 (mitogen-activated protein kinase 1)
- IFNA10 (interferon alpha 10)
- MAP2K2 (mitogen-activated protein kinase kinase 2)
- HLA-B (major histocompatibility complex, class I, B)
- MAPK3 (mitogen-activated protein kinase 3)
- TNF (tumor necrosis factor)
- NCR1 (natural cytotoxicity triggering receptor 1)
- NFAT5 (nuclear factor of activated T cells 5)
- CSF2 (colony stimulating factor 2)
- IFNGR1 (interferon gamma receptor 1)
- MICA (MHC class I polypeptide-related sequence A)
- KIR2DS1 (killer cell immunoglobulin like receptor, two Ig domains and short cytoplasmic tail 1)
- IFNA21 (interferon alpha 21)
- CD244 (CD244 molecule)
- PIK3R1 (phosphoinositide-3-kinase regulatory subunit 1)
- SYK (spleen associated tyrosine kinase)
- KLRC2 (killer cell lectin like receptor C2)
- NFATC2 (nuclear factor of activated T cells 2)
- NFATC4 (nuclear factor of activated T cells 4)
- NCR3 (natural cytotoxicity triggering receptor 3)
- IFNA4 (interferon alpha 4)
- KIR2DL5A (killer cell immunoglobulin like receptor, two Ig domains and long cytoplasmic tail 5A)
- SHC3 (SHC adaptor protein 3)
- IFNA16 (interferon alpha 16)
- TNFRSF10A (TNF receptor superfamily member 10a)
- PLCG1 (phospholipase C gamma 1)
- IFNA8 (interferon alpha 8)
- CHP1 (calcineurin like EF-hand protein 1)
- RAC1 (Rac family small GTPase 1)
- ICAM1 (intercellular adhesion molecule 1)
- PLCG2 (phospholipase C gamma 2)
- KIR2DL4 (killer cell immunoglobulin like receptor, two Ig domains and long cytoplasmic tail 4)
- IFNA13 (interferon alpha 13)
- HLA-C (major histocompatibility complex, class I, C)
- TNFRSF10C (TNF receptor superfamily member 10c)
- TNFSF10 (TNF superfamily member 10)
- ICAM2 (intercellular adhesion molecule 2)
- RAC3 (Rac family small GTPase 3)
- FCER1G (Fc epsilon receptor Ig)
- KIR2DL1 (killer cell immunoglobulin like receptor, two Ig domains and long cytoplasmic tail 1)
- ITGAL (integrin subunit alpha L)
- HLA-E (major histocompatibility complex, class I, E)
- PIK3CB (phosphatidylinositol-4,5-bisphosphate 3-kinase catalytic subunit beta)
- SOS1 (SOS Ras/Rac guanine nucleotide exchange factor 1)
- FYN (FYN proto-oncogene, Src family tyrosine kinase)
- HRAS (HRas proto-oncogene, GTPase)
- PRKCG (protein kinase C gamma)
- PIK3CD (phosphatidylinositol-4,5-bisphosphate 3-kinase catalytic subunit delta)
- PAK1 (p21 (RAC1) activated kinase 1)
- GRB2 (growth factor receptor bound protein 2)
- KIR3DL2 (killer cell immunoglobulin like receptor, three Ig domains and long cytoplasmic tail 2)
- SHC2 (SHC adaptor protein 2)
- ZAP70 (zeta chain of T cell receptor associated protein kinase 70)
- CD247 (CD247 molecule)
- IFNA5 (interferon alpha 5)
- TNFRSF10B (TNF receptor superfamily member 10b)
- KLRC3 (killer cell lectin like receptor C3)
- 652578
- SHC4 (SHC adaptor protein 4)
- SH3BP2 (SH3 domain binding protein 2)
- CHP2 (calcineurin like EF-hand protein 2)
- HLA-A (major histocompatibility complex, class I, A)
- SH2D1A (SH2 domain containing 1A)
- PPP3R1 (protein phosphatase 3 regulatory subunit B, alpha)
- PIK3CA (phosphatidylinositol-4,5-bisphosphate 3-kinase catalytic subunit alpha)
- KRAS (KRas proto-oncogene, GTPase)
- VAV2 (vav guanine nucleotide exchange factor 2)
- IFNB1 (interferon beta 1)
- IFNAR2 (interferon alpha and beta receptor subunit 2)
- IFNA17 (interferon alpha 17)
- VAV3 (vav guanine nucleotide exchange factor 3)
- PIK3R5 (phosphoinositide-3-kinase regulatory subunit 5)
- BID (BH3 interacting domain death agonist)
- RAC2 (Rac family small GTPase 2)
- PPP3CB (protein phosphatase 3 catalytic subunit beta)
- CD48 (CD48 molecule)
- MAP2K1 (mitogen-activated protein kinase kinase 1)
- ARAF (A-Raf proto-oncogene, serine/threonine kinase)
- KLRK1 (killer cell lectin like receptor K1)
- VAV1 (vav guanine nucleotide exchange factor 1)
- IFNA1 (interferon alpha 1)
- TYROBP (transmembrane immune signaling adaptor TYROBP)
- PRKCB (protein kinase C beta)
- FCGR3B (Fc gamma receptor IIIb)
- LCK (LCK proto-oncogene, Src family tyrosine kinase)
- KLRD1 (killer cell lectin like receptor D1)
- KLRC1 (killer cell lectin like receptor C1)
- PIK3R3 (phosphoinositide-3-kinase regulatory subunit 3)
- SHC1 (SHC adaptor protein 1)
- PIK3R2 (phosphoinositide-3-kinase regulatory subunit 2)
- IFNA2 (interferon alpha 2)
- FAS (Fas cell surface death receptor)
- KIR2DL2 (killer cell immunoglobulin like receptor, two Ig domains and long cytoplasmic tail 2)
- NFATC3 (nuclear factor of activated T cells 3)
- PRF1 (perforin 1)
- IFNGR2 (interferon gamma receptor 2)
- HLA-G (major histocompatibility complex, class I, G)
- MICB (MHC class I polypeptide-related sequence B)
- ITGB2 (integrin subunit beta 2)
- BRAF (B-Raf proto-oncogene, serine/threonine kinase)
- NFATC1 (nuclear factor of activated T cells 1)
- LAT (linker for activation of T cells)
- CASP3 (caspase 3)
- PRKCA (protein kinase C alpha)
- PTK2B (protein tyrosine kinase 2 beta)

Gene set: NaturalKiller Cell Cytotoxicity
